Pathway: siroheme biosynthesis
Organism: Escherichia coli O127:H6 (strain E2348/69 / EPEC)

Class: Porphyrin-containing compound metabolism

Sub-pathway: precorrin-2 from uroporphyrinogen III
Step 1 of 1: Siroheme synthase, gene cysG (E2348C_3618), UniProt B7UK79, EC 2.1.1.107, 1.3.1.76, 4.99.1.4
  uroporphyrinogen III + 2 S-adenosyl-L-methionine = precorrin-2 + 2 S-adenosyl-L-homocysteine + H(+) [RHEA:32459]
  precorrin-2 + NAD(+) = sirohydrochlorin + NADH + 2 H(+) [RHEA:15613]
  siroheme + 2 H(+) = sirohydrochlorin + Fe(2+) [RHEA:24360]
  Evidence for the pathway: by sequence model

Sub-pathway: sirohydrochlorin from precorrin-2
Step 1 of 1: Siroheme synthase, gene cysG (E2348C_3618), UniProt B7UK79, EC 2.1.1.107, 1.3.1.76, 4.99.1.4
  uroporphyrinogen III + 2 S-adenosyl-L-methionine = precorrin-2 + 2 S-adenosyl-L-homocysteine + H(+) [RHEA:32459]
  precorrin-2 + NAD(+) = sirohydrochlorin + NADH + 2 H(+) [RHEA:15613]
  siroheme + 2 H(+) = sirohydrochlorin + Fe(2+) [RHEA:24360]
  Evidence for the pathway: by sequence model

Sub-pathway: siroheme from sirohydrochlorin
Step 1 of 1: Siroheme synthase, gene cysG (E2348C_3618), UniProt B7UK79, EC 2.1.1.107, 1.3.1.76, 4.99.1.4
  uroporphyrinogen III + 2 S-adenosyl-L-methionine = precorrin-2 + 2 S-adenosyl-L-homocysteine + H(+) [RHEA:32459]
  precorrin-2 + NAD(+) = sirohydrochlorin + NADH + 2 H(+) [RHEA:15613]
  siroheme + 2 H(+) = sirohydrochlorin + Fe(2+) [RHEA:24360]
  Function: Multifunctional enzyme that catalyzes the SAM-dependent methylations of uroporphyrinogen III at position C-2 and C-7 to form precorrin-2 via precorrin-1. Then it catalyzes the NAD-dependent ring dehydrogenation of precorrin-2 to yield sirohydrochlorin. Finally, it catalyzes the ferrochelation of sirohydrochlorin to yield siroheme.
  Evidence for the pathway: by sequence model
